RGS14: innate immunity interactions
Curated in InnateDB. Organism: Homo sapiens.

- APP physically associates with RGS14 (physical association). protein array, PMID 21832049
- RGS14 physically associates with HRAS and GNAI1 (complex assembly). bioluminescence resonance energy transfer, epithelial cell, embryonic kidney cell line, PMID 23250758